Target: SLC4A1
Organism: Homo sapiens
Identifier: P02730
Protein name: Band 3 anion transport protein

Regulation collected from pathway and interaction resources:
- SYK (Tyrosine-protein kinase SYK) activates SLC4A1 [HPRD, HPRD-phos, PhosphoNetworks, PhosphoPoint, PhosphoSite, SIGNOR, Sparser, Wang, iPTMnet, phosphoELM; PMID 10942405, 2065070, 16118313, 1998697, 12070037, 15649129, 17404032, 18827007, 21951684, 27856737, 6681814, 19306898]
- LYN (Tyrosine-protein kinase Lyn) activates SLC4A1 [HPRD, HPRD-phos, PhosphoNetworks, PhosphoPoint, PhosphoSite, SIGNOR, Wang, iPTMnet, phosphoELM; PMID 10942405, 2065070, 16118313, 1998697, 32411010, 32517126]
- CSNK1A1 (Casein kinase I isoform alpha) acts on SLC4A1 [HPRD, PhosphoNetworks, PhosphoPoint, PhosphoSite, iPTMnet, phosphoELM; PMID 10942405, 1998697, 2065070, 9108423, 91152059]
- CSNK2A1 (Casein kinase II subunit alpha) acts on SLC4A1 [PhosphoSite; PMID 10942405, 1998697, 2065070, 9108423, 91152059]
- GYPA (Glycophorin-A) activates SLC4A1 [HINT, IntAct, Wang; PMID 19438409, 23219802, 35835865]
- ACP1 (Low molecular weight phosphotyrosine protein phosphatase) acts on SLC4A1 [DEPOD; PMID 2418829]
- PPARG (Peroxisome proliferator-activated receptor gamma) represses transcription of SLC4A1 [ExTRI, NTNU.Curated; PMID 19850645]
- Phosphorylation at Tyr8 by SYK [HPRD, KEA, PhosphoNetworks, PhosphoSite, SIGNOR, Sparser, phosphoELM; PMID 10942405, 1998697, 2065070, 19306898]; CSNK1A1 [KEA; PMID 10942405, 1998697, 2065070]; LYN [HPRD, KEA, PhosphoNetworks, PhosphoSite, phosphoELM; PMID 10942405, 1998697, 2065070]; CSNK2A1 [KEA; PMID 10942405, 1998697, 2065070]
- Phosphorylation at Tyr21 by CSNK1A1 [KEA; PMID 10942405, 1998697, 2065070]; LYN [HPRD, KEA, PhosphoNetworks, PhosphoSite, phosphoELM; PMID 10942405, 1998697, 2065070]; SYK [HPRD, KEA, PhosphoNetworks, PhosphoSite, SIGNOR, phosphoELM; PMID 10942405, 1998697, 2065070]; CSNK2A1 [KEA; PMID 10942405, 1998697, 2065070]
- Phosphorylation at Ser29 by CSNK1A1 [KEA; PMID 1998697, 91152059]; CSNK2A1 [KEA; PMID 1998697, 91152059]
- Phosphorylation at Thr39 by CSNK1A1 [KEA; PMID 1998697]; CSNK2A1 [KEA; PMID 1998697]
- Phosphorylation at Thr42 by CSNK1A1 [HPRD, KEA, PhosphoSite, phosphoELM; PMID 1998697, 9108423]; CSNK2A1 [KEA; PMID 1998697, 9108423]
- Phosphorylation at Thr44 by CSNK1A1 [KEA; PMID 1998697]; CSNK2A1 [KEA; PMID 1998697]
- Phosphorylation at Tyr46 by CSNK1A1 [KEA; PMID 1998697, 91152059]; CSNK2A1 [KEA; PMID 1998697, 91152059]
- Phosphorylation at Thr48 by CSNK1A1 [KEA; PMID 1998697]; CSNK2A1 [KEA; PMID 1998697]
- Phosphorylation at Thr49 by CSNK1A1 [KEA; PMID 1998697]; CSNK2A1 [KEA; PMID 1998697]
- Phosphorylation at Ser50 by CSNK1A1 [KEA; PMID 1998697, 91152059]; CSNK2A1 [KEA; PMID 1998697, 91152059]
- Phosphorylation at Thr54 by CSNK1A1 [KEA; PMID 1998697]; CSNK2A1 [KEA; PMID 1998697]
- Phosphorylation at Ser303 by CSNK1A1 [KEA, PhosphoNetworks, PhosphoSite, phosphoELM; PMID 9108423]
- Phosphorylation at Tyr359 by LYN [HPRD, KEA, PhosphoNetworks, PhosphoSite, SIGNOR, phosphoELM; PMID 10942405, 2065070]; SYK [HPRD, KEA, PhosphoSite, phosphoELM; PMID 10942405, 2065070]
- Phosphorylation at Tyr904 by LYN [HPRD, KEA, PhosphoNetworks, PhosphoSite, SIGNOR, phosphoELM; PMID 10942405, 2065070]; SYK [HPRD, KEA, PhosphoNetworks, PhosphoSite, phosphoELM; PMID 10942405, 2065070]
- Binding partners, no direction known: ANK1 [BioGRID, HINT, HPRD; PMID 8227202, 35655099, 35835865, 6449514]; ATP1B1 [IntAct, Lit-BM-17; PMID 25012180]; CDKN2A [HPRD, IntAct, Lit-BM-17, SPIKE; PMID 15811326]; CDKN2A [HPRD, IntAct, Lit-BM-17, SPIKE; PMID 15811326]; RHAG [HINT, HPRD; PMID 35835865, 12531814]; SLC4A1 [DIP, HINT, HPRD; PMID 26542571, 11049968, 24121512, 35655099, 35835865, 37679563, 7479704]; SLC4A1AP [HINT, HPRD, Lit-BM-17; PMID 11934690, 9422766]

Intercellular roles and location: cell surface, extracellular, intracellular, peripheral, plasma membrane, receptor, transmembrane, transporter